# Aromatic aldehyde
KEGG compound C00193

Properties:
  Formula: C7H6O
  Exact mass: 106.0419
  Mol weight: 106.12

Reactions:
  Aromatic aldehyde + NAD+ + H2O <=> Aromatic acid + NADH + H+ (R01486, EC 1.2.1.29)
  Aromatic primary alcohol + NAD+ <=> Aromatic aldehyde + NADH + H+ (R01487, EC 1.1.1.90)
  Aromatic primary alcohol + NADP+ <=> Aromatic aldehyde + NADPH + H+ (R01488, EC 1.1.1.91)
  Aromatic aldehyde + Oxygen + H2O <=> Aromatic acid + Hydrogen peroxide (R01489, EC 1.2.3.9)
  Aromatic aldehyde + AMP + Diphosphate + NADP+ <=> Aromatic acid + NADPH + ATP + H+ (R01490, EC 1.2.1.30)
  Aromatic primary alcohol + Oxygen <=> Aromatic aldehyde + Hydrogen peroxide (R01491, EC 1.1.3.7)

Comment:
  Generic compound in reaction hierarchy

Cross-references:
  PubChem: 3493
  ChEBI: 17169 33855
  PDB-CCD: HBX[PDBj]
